taxol side chain-2'-hydroxylase
Rhea reaction RHEA:42492

Enzyme classification: EC 1.14.14.193, taxol side chain-2'-hydroxylase
Equation: 3'-N-debenzoyl-2'-deoxytaxol + reduced [NADPH--hemoprotein reductase] + O2 = 3'-N-debenzoyltaxol + oxidized [NADPH--hemoprotein reductase] + H2O + H(+)
Left side:
- 3'-N-debenzoyl-2'-deoxytaxol [3'-N-debenzoyl-2'-deoxytaxol(1+)]: CHEBI:79186; formula C40H48NO12, charge 1; SMILES CC(=O)O[C@H]1C(=O)[C@@]2(C)C([C@H](OC(=O)c3ccccc3)[C@]3(O)C[C@H](OC(=O)C[C@@H]([NH3+])c4ccccc4)C(C)=C1C3(C)C)[C@]1(OC(C)=O)CO[C@@H]1C[C@@H]2O
- reduced [NADPH--hemoprotein reductase]: GENERIC:11964; reactive part FMNH2 (CHEBI:57618)
- O2 [dioxygen]: CHEBI:15379; formula O2, charge 0; SMILES O=O
Right side:
- 3'-N-debenzoyltaxol [3'-N-debenzoyltaxol(1+)]: CHEBI:63863; formula C40H48NO13, charge 1; SMILES CC(=O)O[C@H]1C(=O)[C@@]2(C)[C@H]([C@H](OC(=O)c3ccccc3)[C@]3(O)C[C@H](OC(=O)[C@H](O)[C@@H]([NH3+])c4ccccc4)C(C)=C1C3(C)C)[C@]1(OC(C)=O)CO[C@@H]1C[C@@H]2O
- oxidized [NADPH--hemoprotein reductase]: GENERIC:11965; reactive part FMN (CHEBI:58210)
- H2O [water]: CHEBI:15377; formula H2O, charge 0; SMILES O
- H(+) [hydron]: CHEBI:15378; formula H, charge 1; SMILES [H+]
Reaction SMILES (left to right): CC(=O)O[C@H]1C(=O)[C@@]2(C)C([C@H](OC(=O)C3=CC=CC=C3)[C@]3(O)C[C@H](OC(=O)C[C@@H]([NH3+])C4=CC=CC=C4)C(C)=C1C3(C)C)[C@]1(OC(C)=O)CO[C@@H]1C[C@@H]2O.CC1=C(C)C=C2C(=C1)NC1=C(NC(=O)NC1=O)N2C[C@H](O)[C@H](O)[C@H](O)COP(=O)([O-])[O-].O=O>>[H][C@]12[C@H](OC(=O)C3=CC=CC=C3)[C@]3(O)C[C@H](OC(=O)[C@H](O)[C@@H]([NH3+])C4=CC=CC=C4)C(C)=C([C@@H](OC(C)=O)C(=O)[C@]1(C)[C@@H](O)C[C@H]1OC[C@]12OC(C)=O)C3(C)C.CC1=C(C)C=C2C(=C1)/N=C1/C(=O)[N-]C(=O)N=C1N2C[C@H](O)[C@H](O)[C@H](O)COP(=O)([O-])[O-].[H]O[H].[H+]
Status: approved, chemically balanced.
Cross-references: MetaCyc RXN-11851; KEGG R08173

Enzymes curated in Swiss-Prot (1 proteins, 1 organisms):
- Taxus chinensis (Chinese yew) (Taxus wallichiana var. chinensis): T2'aOH, Taxane 2'-alpha-hydroxylase (A0AA38FKT3; physiological direction left-to-right; experimental; PMID:37897038)

Literature: PMID:16137660, PMID:12089320
